fatty acid β-oxidation II (plant peroxisome)

Organism: Arabidopsis thaliana
Source: AraCyc PMN 17

Identifier: PWY-5136
Pathway class: Fatty Acid Degradation
Part of: superpathway of glyoxylate cycle and fatty acid degradation
References: PMID 11755682, 12366803, 15743450, 11696182

Summary:
Supporting evidence for this pathway in Arabidopsis thaliana col: This pathway is on the list of Common Viridiplantae Pathways (CVP) generated for the COMET project, which includes pathways that are thought to be present in all or most Viridiplantae species including algae. All UPP pathways are automatically imported into databases regardless of Pathologic predictions. Summary from MetaCyc: The major site for fatty acid β-oxidation in animal cells is the mitochondrion, although partial β-oxidation has also been shown to occur in peroxisomes (see pathway fatty acid β-oxidation VI (mammalian peroxisome)) (reviewed in [PMID 20558530, 21683154]). In plant cells, on the other hand, the major sites are the peroxisome and glyoxysome (a specialized peroxisome found only in germinating seeds). The mitochondrion is also active, but is most likely responsible only for degradation of branched-chain fatty acids. Another major difference lies in the structure of the enzymes. In animal mitochondria, after initial metabolism of long chain acyl-CoAs by membrane-bound enzymes, medium and short chain acyl-CoAs are metabolized in the matrix by separate soluble enzymes. In contrast, plant and animal peroxisomes and plant glyoxysomes contain multifunctional proteins (MFPs) that catalyze multiple steps of the pathway. Plant MFPs appear to have S stereospecificity, whereas the fungal counterparts are R stereospecific (see fatty acid β-oxidation (peroxisome)). Mammals contain two distinct MFPs, one with S and the other with R stereospecificity (reviewed in [PMID 17434787, 17028011, 20558530, 20195903]). The main biochemical difference between the animal mitochondrial and bacterial β-oxidation pathway (see fatty acid β-oxidation I (generic)) and the plant and animal peroxisomal counterpart lies in the first step, which converts an acyl-CoA to a trans-2-enoyl-CoA. In bacteria or animal mitochondria, this reaction is catalyzed by acyl-CoA dehydrogenase. The electrons removed by the oxidation pass through the respiratory chain to oxygen, generating water as the final product. In plant and animal peroxisomes, this reaction is catalyzed by short-chain acyl-CoA oxidase. The electrons pass directly to oxygen and produce hydrogen peroxide, which is immediately cleaved by peroxisomal catalases. It is still debated whether fatty acids are activated to acyl-CoAs prior to or after their transport into peroxisomes. Two peroxisomal acyl-CoA synthetases have been recently identified and characterized from Arabidopsis thaliana [PMID 12366803]. Both enzymes are able to activate the full spectrum of fatty acids naturally found in the seed, and both genes are strongly induced during seed germination. These observations suggest that the two peroxisomal enzymes are involved in the fatty acid β-oxidation pathway. Reviewed in [PMID 11755682].

Reaction steps:
1. a 2,3,4-saturated fatty acid + coenzyme A + ATP => a 2,3,4-saturated fatty acyl CoA + pyrophosphate + AMP (EC 6.2.1; ACYLCOASYN-RXN)
   enzyme: long-chain-fatty-acid-CoA ligase, encoded by AT5G27600
   enzyme: acyl-CoA synthetase, encoded by AT3G05970
2. a 2,3,4-saturated fatty acyl CoA + dioxygen => a trans-2-enoyl-CoA + hydrogen peroxide (EC 1.3.3.6; RXN-11026)
   enzyme: acyl-CoA oxidase, encoded by AT3G06690, AT5G65110.1, AT3G51840.1, AT1G06310, ACX1 (AT4G16760.1)
   enzyme: acyl-CoA oxidase, encoded by AT1G06290; located in peroxisome; evidence: PMID 15743450. Note: Arabidopsis thaliana has six acyl-CoA oxidase (ACX) genes. In vitro enzyme assays have determined substrate specificities for ACX1 (long chain), ACX2 (very-long chain), ACX3 (medium chain) and ACX4 (short chain). In vivo studies of enzyme activities using each ACX mutants confirmed in vitro results [PMID 15743450].
   enzyme: acyl-CoA oxidase, encoded by ACX5 (AT2G35690); evidence: PMID 1693398. Note: ACX5 has the capacity to act in the JA biosynthetic pathway in plants lacking "ACX1: however, it seems that this enzyme contributes little to JA biosynthesis in leaves under normal conditions because JA levels are not noticeably reduced in acx5 mutants [PMID 1693398].
3. a trans-2-enoyl-CoA + H2O <=> a (3S)-3-hydroxyacyl-CoA (EC 4.2.1.17; ENOYL-COA-HYDRAT-RXN)
   enzyme: enoyl-CoA hydratase, encoded by AT3G06860, AIM1 (AT4G29010), AT4G16800
4. a (3S)-3-hydroxyacyl-CoA + NAD+ <=> a 3-oxoacyl-CoA + NADH + H+ (EC 1.1.1.35; OHACYL-COA-DEHYDROG-RXN)
   enzyme: 3-hydroxyacyl-CoA dehydrogenase, encoded by AT3G15290, AT3G06860, AIM1 (AT4G29010)
5. a 3-oxoacyl-CoA + coenzyme A => a 2,3,4-saturated fatty acyl CoA + acetyl-CoA (EC 2.3.1.16; KETOACYLCOATHIOL-RXN)
   enzyme: 3-ketoacyl-CoA thiolase, encoded by KAT2 (AT2G33150); located in mitochondrion, peroxisome

Genes (23): LACS7, LACS6, AT3G06690, ACX3, ACX2, ACX4, ACX6, ACX1, ACX5, MFP2, AIM1, AT4G16800, AT3G15290, PKT3, AAE1, AAE11, AAE7, AT3G06460, RAN-1, RAN3, RAN2, PKT4, KAT5
